Involvement of dWAT in Hair Follicle (HF) Synchronization.Synchronous cycling of HFs is connected with long-range paracrine signaling
Dermal adipocytes and hair cycling: Is spatial heterogeneity a characteristic feature of the dermal adipose tissue depot?. Ilja L. Kruglikov, et al. Exp Dermatol. ;25(4):258-262. PMC4805479, Figure 2

Involvement of dWAT in Hair Follicle (HF) Synchronization.Synchronous cycling of HFs is connected with long-range paracrine signaling. High PPARγ activity is associated with high megalin expression, which is an endocytic sonic hedgehog receptor (Shh). High megalin reflects high Shh sensitivity, translating into a long-range signaling activity of the Shh pathway. As a result, the mesenchymal remodeling processes in neighboring HFs synchronized, which is typical for the first two postnatal hair cycles in rodents. In contrast, low PPARγ activity can reduce the effective range of Shh paracrine signaling, thereby resulting in seemingly asynchronous cycling of HFs, which is typical for HF cycling in humans and beyond the third postnatal HF cycling in rodents. PPARγ activity is connected with local morphology and the physiological state of dWAT, which in turn can be regulated by different factors, among them by Vitamin D Receptor (VDR) signaling. On the other hand, PPARγ activity correlates through dWAT with the phase of HF cycle.

Automatic matches of the figure's words to Homo sapiens gene names (unchecked): VDR, VIT, SHH
